Secukinumab (Cosentyx)
Type: antibody
Organism: Homo sapiens
Identifier: DB09029

Targets:
1. Secukinumab (Cosentyx) (antibody) down-regulates the activity of IL17A by binding. PMID 30793255